Polyprotein P1234 (UniProt Q306W6, HMDBP12378); also called P1234, Non-structural polyprotein

Organism: Eastern equine encephalitis virus (strain PE-0.0155)
EC: 2.1.1.-, 2.7.7.-, 3.4.22.-, 3.6.1.15, 3.6.1.74, 3.6.4.13, 3.2.2.-, 2.7.7.19, 2.7.7.48
Specific function: Inactive precursor of the viral replicase, which is activated by cleavages carried out by the viral protease nsP2.The early replication complex formed by the polyprotein P123 and nsP4 synthesizes the minus-strand RNAs (antigenome) (By similarity). Polyprotein P123 is a short-lived polyprotein that accumulates during early stage of infection (Probable). As soon P123 is cleaved into mature proteins, the plus-strand RNAs synthesis begins (By similarity).The early replication complex formed by the polyprotein P123' and nsP4 synthesizes minus-strand RNAs (antigenome) (Probable). Polyprotein P123' is a short-lived polyprotein that accumulates during early stage of infection (Probable). As soon P123' is cleaved into mature proteins, the plus-strand RNAs synthesis begins (Probable).Cytoplasmic capping enzyme that catalyzes two virus-specific reactions: methyltransferase and nsP1 guanylyltransferase (By similarity). mRNA-capping is necessary since all viral RNAs are synthesized in the cytoplasm, and host capping enzymes are restricted to the nucleus (Probable). The enzymatic reaction involves a covalent link between 7-methyl-GMP and nsP1, whereas eukaryotic capping enzymes form a covalent complex only with GMP (Probable). NsP1 capping consists in the following reactions: GTP is first methylated into 7-methyl-GMP and then is covalently linked to nsP1 to form the m7GMp-nsP1 complex from which 7-methyl-GMP complex is transferred to the mRNA to create the cap structure (By similarity). NsP1 is also needed for the initiation of the minus-strand RNAs synthesis (By similarity). Probably serves as a membrane anchor for the replication complex composed of nsP1-nsP4 (By similarity). Nsp1 is needed for the initiation of the minus-strand RNAs synthesis (By similarity). Palmitoylated nsP1 is remodeling host cell cytoskeleton, and induces filopodium-like structure formation at the surface of the host cell (By similarity).Multifunctional protein whose N-terminus is part of the RNA polymerase complex and displays NTPase, RNA triphosphatase and helicase activities (By similarity). NTPase and RNA triphosphatase are involved in viral RNA capping and helicase keeps a check on the dsRNA replication intermediates (By similarity). The C-terminus harbors a protease that specifically cleaves the polyproteins and releases the mature proteins (By similarity). Required for the shutoff of minus-strand RNAs synthesis (By similarity). Inhibits host translation to ensure maximal viral gene expression and evade host immune response (By similarity).Seems to be essential for minus-strand RNAs and subgenomic 26S mRNAs synthesis (By similarity). Displays mono-ADP-ribosylhydrolase activity (By similarity). ADP-ribosylation is a post-translational modification that controls various processes of the host cell and the virus probably needs to revert it for optimal viral replication (By similarity). Binds proteins of FXR and G3BP families and sequesters them into the viral RNA replication complexes thereby inhibiting the formation of host stress granules on viral mRNAs (By similarity). The nsp3-FXR and nsp3-G3BP complexes bind viral RNAs and probably orchestrate the assembly of viral replication complexes, thanks to the ability of G3BP and FXR family members to self-assemble and bind DNA (By similarity).Seems to be essential for minus-strand RNAs and subgenomic 26S mRNAs synthesis (By similarity). Displays mono-ADP-ribosylhydrolase activity (Probable). ADP-ribosylation is a post-translational modification that controls various processes of the host cell and the virus probably needs to revert it for optimal viral replication (Probable). Binds proteins of FXR and G3BP families and sequesters them into the viral RNA replication complexes thereby inhibiting the formation of host stress granules on viral mRNAs (Probable). The nsp3'-FXR and nsp3-G3BP complexes bind viral RNAs and probably orchestrate the assembly of viral replication complexes, thanks to the ability of G3BP and FXR family members to self-assemble and bind DNA (Probable).RNA dependent RNA polymerase (By similarity). Replicates genomic and antigenomic RNA by recognizing replications specific signals. The early replication complex formed by the polyprotein P123 and nsP4 synthesizes minus-strand RNAs (By similarity). The late replication complex composed of fully processed nsP1-nsP4 is responsible for the production of genomic and subgenomic plus-strand RNAs (By similarity).
Domains: A1pp; (PF01661), RdRP_2 (PF00978), Viral_helicase1 (PF01443), Vmethyltransf (PF01660), Peptidase_C9 (PF01707)

Gene Ontology:
Biological process: 7-methylguanosine mRNA capping; viral RNA genome replication; suppression by virus of host RNA polymerase II activity; transcription, DNA-dependent
Cellular component: host cell plasma membrane; host cell nucleus; host cell filopodium; host cell cytoplasmic vesicle membrane; membrane
Molecular function: mRNA methyltransferase activity; metal ion binding; ATP binding; GTP binding; RNA binding; polynucleotide adenylyltransferase activity; cysteine-type peptidase activity; RNA helicase activity; nucleoside-triphosphatase activity; RNA-directed RNA polymerase activity; polynucleotide 5'-phosphatase activity